Riboflavin biosynthesis in Jannaschia sp. (strain CCS1)

Class: Cofactor biosynthesis

Sub-pathway: riboflavin from 2-hydroxy-3-oxobutyl phosphate and 5-amino-6-(D-ribitylamino)uracil
Step 1 of 2: 6,7-dimethyl-8-ribityllumazine synthase, gene ribH (Jann_3413), UniProt Q28LT2, EC 2.5.1.78
  (2S)-2-hydroxy-3-oxobutyl phosphate + 5-amino-6-(D-ribitylamino)uracil = 6,7-dimethyl-8-(1-D-ribityl)lumazine + phosphate + 2 H2O + H(+) [RHEA:26152]
  Evidence for the pathway: by sequence model
